Type: complex
Organism: Homo sapiens

Curated causal relations that act on it:
1. EED (Polycomb protein EED) is a component of [this complex].
  Evidence (PMID 16712789; Homo sapiens): Suz12 is a polycomb group protein that forms polycomb repressive complexes (prc2/3) together with eed and histone methyltransferase ezh2.
2. SUZ12 (Polycomb protein SUZ12) is a component of [this complex].
  Evidence (PMID 16712789; Homo sapiens): Suz12 is a polycomb group protein that forms polycomb repressive complexes (prc2/3) together with eed and histone methyltransferase ezh2.

Regulated entity: SUZ12/EED
Identifier: SIGNOR-C76
Members: EED, SUZ12